PCDHB4 (Homo sapiens): relations recorded in Comparative Toxicogenomics Database
This database curates links between chemicals and genes. Its gene-to-gene pairs are inferred by rule, often only because both genes are linked to the same chemical, so the cited papers may not show a direct effect.

PCDHB4 has its expression controlled by NOG [PMID 27188386].
PCDHB4 is affected by 17beta-estradiol [PMID 20823114]; 5-azacytidine [PMID 20823114]; 8-Br-cAMP [PMID 20147733]; CGP 52608 [PMID 28238834]; N-methyl-4-phenylpyridinium [PMID 24810058]; aflatoxin B1 [PMID 27153756]; atrazine [PMID 22378314]; benzo[a]pyrene [PMID 27901495]; bucladesine [PMID 20823114]; cyclosporin A [PMID 20106945]; disodium selenite [PMID 18175754]; dorsomorphin [PMID 27188386]; entinostat [PMID 27188386]; medroxyprogesterone acetate [PMID 20823114]; methylmercury chloride [PMID 28001369]; nickel atom [PMID 25583101]; valproic acid [PMID 23179753, 24383497, 25979313, 26272509, 27188386]; vorinostat [PMID 27188386].
PCDHB4 is in a complex with RORA.